EC 7.2.2.2: ABC-type Cd2+ transporter (BRENDA) (part 1 of 2)
MetaCyc pathways: glutathione-mediated detoxification I; glutathione-mediated detoxification II

Protein in Saccharomyces cerevisiae: studied in [Li 1996, Ren 2000, Petrovic 2000, Jungwirth 2000, Falcon-Perez 1999, Rebbeor 1998, Wemmie 1997, Wemmie 1994, Szczypka 1994, Falcon-Perez 2001, Eraso 2004, Preveral 2006, Nagy 2006, Paumi 2008, Adle 2008, Adle 2009]; gene YCF1 [Mielniczki-Pereira 2008]; YCF1 (P39109) [Sasser 2013]
Natural substrates and products in Saccharomyces cerevisiae: Cd/cytoplasm + ATP + H2O -> Cd/vacuole + ADP + phosphate [Li 1996, Ren 2000, Falcon-Perez 1999, Wemmie 1994, Szczypka 1994]; S-(2,4-dinitrophenyl)glutathione/cytoplasm + ATP + H2O -> S-(2,4-dinitrophenyl)glutathione/vacuole + ADP + phosphate [Li 1996, Ren 2000, Rebbeor 1998]; Cd x glutathione S2/cytoplasm + ATP + H2O -> Cd x glutathione S2/vacuole + phosphate [Ren 2000]; glutathione S-conjugated leukotriene C4/cytoplasm + ATP + H2O -> glutathione S-conjugated leukotriene C4/vacuole + ADP + phosphate [Ren 2000, Falcon-Perez 1999]; glutathione S-conjugates/cytoplasm + ATP + H2O -> glutathione S-conjugates/vacuole + ADP + phosphate [Ren 2000, Rebbeor 1998]; glutathione/cytoplasm + ATP + H2O -> glutathione/vacuole + ADP + phosphate [Ren 2000, Rebbeor 1998]; bilirubin/cytoplasm + ATP + H2O -> bilirubin/vacuole + ADP + phosphate (unconjugated substrate) [Petrovic 2000]; diazaborine/cytoplasm + ATP + H2O -> diazaborine/vacuole + ADP + phosphate [Jungwirth 2000]; ATP + H2O + Cd2+/in -> ADP + phosphate + Cd2+/out (transports glutathione-S-conjugates, like Cd-GS2, from the cytosol into the vacuole) [Preveral 2006]; ATP + H2O + Cd2+/in -> ADP + phosphate + Cd2+/out [Nagy 2006]; ATP + H2O + Cd2+/in -> ADP + phosphate + Cd2+/out (the yeast ABC transporter belongs to the ABCC subfamily of ATP-binding cassette, ABC, transporters that rid cells of toxic endogenous and xenobiotic compounds, negative regulation of Ycf1p by phosphorylation within its N-terminal extension in addition to its ABC core domain and transports substrates in the form of glutathione conjugates) [Paumi 2008]; Pca1, a P1B-type ATPase, plays a critical role in cadmium resistance in Saccharomyces cerevisiae by extruding intracellular cadmium as a cadmium-specific efflux pump, regulation requires cysteine residues within the cytosolic domain. Mechanistic insights into the cadmium-dependent control of Pca1 expression, pathway for Pca1 turnover and the mechanism of cadmium sensing that leads to up-regulation of Pca1, overview. Pca1 degradation is dependent on the proteasome but not vacuolar proteases [Adle 2008]; ATP + H2O + Cd2+/in -> ADP + phosphate + Cd2+/out (Cd2+ is a toxic environmental contaminant for biological systems, which can form complexes with reduced glutathione, and thus alter the intracellular redox state. In Saccharomyces cerevisiae, bis(glutathionato)cadmium, Cd-[GS]2, complexes can be removed from the cytosol and transported into the vacuole by a glutathione-conjugated pump, Ycf1p, which plays a role in Cd2+ detoxi?cation during respiratory metabolism and is correlated with the glutathione homeostasis, overview) [Mielniczki-Pereira 2008]
Natural substrates and products in Saccharomyces cerevisiae: enzyme Ycf1p regulates phosphatidylinositol 3-phosphate accumulation at vertex microdomains [Sasser 2013]
Substrates and products in Saccharomyces cerevisiae: ATP + H2O + leukotriene C4 [side 1] -> ADP + phosphate + leukotriene C4 [side 2] [Li 1996]; glutathione S-conjugated leukotriene C4/cytoplasm + ATP + H2O -> glutathione S-conjugated leukotriene C4/vacuole + ADP + phosphate [Li 1996]; Cd2+/cytoplasm + ATP + H2O -> Cd2+/vacuole + ADP + phosphate [Falcon-Perez 2001]; ATP + H2O + Cd2+/in -> ADP + phosphate + Cd2+/out (Ycf1p-dependent transport of [3H]estradiol-beta-17-glucuronide in vitro) [Paumi 2008]; ATP + H2O + estradiol-beta-17-glucuronide [side 1] -> ADP + phosphate + estradiol-beta-17-glucuronide [side 2] [Paumi 2008]; ATP + H2O + Cd2+/in -> ADP + phosphate + Cd2+/out (Pca1 is a cadmium transporter, the N-terminal metal-responding degradation signal encompassing amino acids 250-350 functions autonomously in a metal-responsive manner, overview) [Adle 2008]; ATP + H2O + Cd2+/in -> ADP + phosphate + Cd2+/out [Mielniczki-Pereira 2008, Adle 2009]
Cofactors in Saccharomyces cerevisiae: ATP [Paumi 2008, Adle 2008, Mielniczki-Pereira 2008]
Activators (+) in Saccharomyces cerevisiae: the enzyme is activated by phosphorylation in its ABC core domain at residues Ser908 and Thr911 [Paumi 2008]; Tus1p (a guanine nucleotide exchange factor, stimulates the enzyme) [Paumi 2008]; in response to cadmium, yeast cells rapidly enhance expression of Pca1 by a post-transcriptional mechanism [Adle 2008]; N-acetylcysteine, a precursor of glutathione, induces the enzyme expression, restoring the expression in presence of Cd2+ [Mielniczki-Pereira 2008]
Inhibitors (-) in Saccharomyces cerevisiae: vanadate (IC50: 0.18 mM) [Li 1996]; verapamil (IC50: 0.2 mM) [Li 1996]; vinblastine (IC50: 0.08 mM) [Li 1996]; PAK-104P (42% inhibition at 0.1 mM) [Ren 2000]; vanadate [Petrovic 2000]; 4',4'-diisothiocyanatostilbene-2',2'-disulfonic acid (uptake of S-(2,4-dinitrophenyl)glutathione inhibited) [Rebbeor 1998]; probenecid (uptake of S-(2,4-dinitrophenyl)glutathione inhibited) [Rebbeor 1998]; sulfinpyrazone (uptake of S-(2,4-dinitrophenyl)glutathione inhibited) [Rebbeor 1998]; vanadate (uptake of S-(2,4-dinitrophenyl)glutathione inhibited) [Rebbeor 1998]; phosphorylation of Ser251 in the Ycf1p N-terminal extension negatively regulates activity [Paumi 2008]; Pca1 degradation is dependent on the proteasome but not vacuolar proteases [Adle 2008]
IC50 in Saccharomyces cerevisiae: 0.08 mM for vinblastine (IC50: 0.08 mM) [Li 1996]; 0.18 mM for vanadate (IC50: 0.18 mM) [Li 1996]; 0.2 mM for verapamil (IC50: 0.2 mM) [Li 1996]
KM in Saccharomyces cerevisiae: 0.000758 mM for leukotriene C4 [side 1] (for Sf/YCF1-His vesicles) [Li 1996]; 0.00082 mM for leukotriene C4 [side 1] [Li 1996]; 0.055 mM for ATP [Li 1996]; 0.094 mM for ATP (for Sf/YCF1-His vesicles) [Li 1996]; 0.0000168 mM for bilirubin (in vesicles) [Petrovic 2000]; 0.0000237 mM for bilirubin (in vacuoles) [Petrovic 2000]; 15 mM for glutathione (in vesicles) [Rebbeor 1998]; 0.05 mM for ATP (pH 8.0, 30°C, wild-type) [Falcon-Perez 2001]; 1.06 mM for ATP (pH 8.0, 30°C, mutant D777N/G1207D) [Falcon-Perez 2001]; 1.07 mM for ATP (pH 8.0, 30°C, mutant D777N/Q1107R) [Falcon-Perez 2001]; 1.09 mM for ATP (pH 8.0, 30°C, mutant D777N/V543I) [Falcon-Perez 2001]; 1.12 mM for ATP (pH 8.0, 30°C, mutant D777N/G1207S) [Falcon-Perez 2001]; 1.14 mM for ATP (pH 8.0, 30°C, mutant D777N/A1021T) [Falcon-Perez 2001]; 1.16 mM for ATP (pH 8.0, 30°C, mutant D777N/N1027D) [Falcon-Perez 2001]; 1.37 mM for ATP (pH 8.0, 30°C, mutant D777N/S674L) [Falcon-Perez 2001]; 1.39 mM for ATP (pH 8.0, 30°C, mutant D777N/S1212L) [Falcon-Perez 2001]; 1.42 mM for ATP (pH 8.0, 30°C, mutant D777N) [Falcon-Perez 2001]; 1.44 mM for ATP (pH 8.0, 30°C, mutant D777N/F565L) [Falcon-Perez 2001]; 1.55 mM for ATP (pH 8.0, 30°C, mutant D777N/A1003V) [Falcon-Perez 2001]; 1.65 mM for ATP (pH 8.0, 30°C, mutant D777N/R1415G) [Falcon-Perez 2001]; 1.71 mM for ATP (pH 8.0, 30°C, mutant D777N/A1021V) [Falcon-Perez 2001]; 0.187 mM for estradiol-beta-17-glucuronide [side 1] (mutant S251A) [Paumi 2008]; 0.394 mM for estradiol-beta-17-glucuronide [side 1] (wild-type enzyme) [Paumi 2008]; 0.481 mM for estradiol-beta-17-glucuronide [side 1] (mutant S251E) [Paumi 2008]; 0.548 mM for estradiol-beta-17-glucuronide [side 1] (mutant S908A/T911A) [Paumi 2008]
Specific activity in Saccharomyces cerevisiae: measurement of growth inhibition by cadmium in wild-type and mutant strains, overview [Paumi 2008]
Function in Saccharomyces cerevisiae: evolution (the enzyme belongs to the ATP-binding cassette class C (ABCC) transporter family) [Sasser 2013]; malfunction (deletion of YCF1 attenuates in vitro vacuole fusion by up to 40% relative to wild-type vacuoles, plasmid-expressed wild-type Ycf1p rescues the deletion phenotype. Ycf1p containing a mutation of the conserved Lys669 to Met in the Walker A box of the first nucleotide-binding domain (Ycf1pK669M) is unable to complement the fusion defect of DELTAycf1 vacuoles. Also, deleting YCF1 causes a striking decrease in vacuolar levels of the soluble SNARE Vam7p, whereas total cellular levels are not altered. The attenuated fusion of DELTAycf1 vacuoles is rescued by the addition of recombinant Vam7p to in vitro experiments, exogenous Vam7p restores Ca2+ efflux in DELTAycf1 vacuoles. Phenotypes, overview) [Sasser 2013]; physiological function (the enzyme Ycf1p is a Cd2+ transporter, it regulates the transport of cadmium, mercury, and other toxins into the vacuole lumen to detoxify the cytoplasm. The ATPase activity of Ycf1p is required for its function in regulating fusion. The enzyme physically interacts with a wide array of proteins, including factors that regulate vacuole homeostasis. Role of Ycf1p and other ABCC transporters in the regulation of vacuole homotypic fusion, overview. Ycf1p contributes in the recruitment of Vam7p to the vacuole for efficient membrane fusion) [Sasser 2013]
Expression in Saccharomyces cerevisiae: down-regulated (the expression of gene YFC1 is downregulated in presence of Cd2+, which affects the YFC1 promoter) [Mielniczki-Pereira 2008]; down-regulated (in the absence of its cadmium substrate, Pca1 is rapidly degraded through the endoplasmic reticulum-associated degradation pathway) [Adle 2009]; endoplasmic reticulum-associated degradation (ERAD) system is responsible for the regulation of Pca1 expression by cadmium. Direct cadmium sensing at the endoplasmic reticulum by a degron in Pca1 leads to an escape of Pca1 from endoplasmic reticulum-associated degradation [Adle 2009]
Localisation in Saccharomyces cerevisiae: tonoplast [Li 1996, Ren 2000, Petrovic 2000, Jungwirth 2000, Falcon-Perez 1999, Rebbeor 1998]; tonoplast (detected by indirect immunofluorescence, fractionation technique) [Wemmie 1997]; vacuolar membrane [Preveral 2006, Paumi 2008]; plasma membrane [Nagy 2006]; Pca1 contains a cytosolic cysteine-rich N-terminal extension of nearly 400 residues [Adle 2008]; plasma membrane (in the absence of cadmium, Pca1 is targeted for degradation before reaching the plasma membrane) [Adle 2008]; endoplasmic reticulum (the N terminus of Pca1 contains a targeting signal for ERAD. Degradation of Pca1 and cadmium sensing occur at the endoplasmic reticulum) [Adle 2009]; vacuole [Sasser 2013]
Post-translational modification in Saccharomyces cerevisiae: phosphoprotein (the enzyme is activated by phosphorylation in its ABC core domain at residues Ser908 and Thr911, while phosphorylation of Ser251 in the Ycf1p N-terminal extension negatively regulates activity) [Paumi 2008]; cadmium sensing by cysteine residues within the domain, the N-terminal metal-responding degradation signal encompassing amino acids 250-350, circumvents ubiquitination and degradation of Pca1 [Adle 2008]
Variants in Saccharomyces cerevisiae: A910G (mutants more sensitive to Cd2+ than wild type strain, higher activity for glutathione S-conjugated leukotriene C4) [Falcon-Perez 1999]; D777N (mutants exhibit a Cd2+ hypersensitive phenotype, partially reduced transport activity for glutathione S-conjugated leukotriene C4) [Falcon-Perez 1999]; D821G (mutants with Ycf1p in vivo activity as wild type strain) [Falcon-Perez 1999]; E709Q (mutants with Ycf1p in vivo activity as wild type strain) [Falcon-Perez 1999]; E927K (mutants exhibit a Cd2+ hypersensitive phenotype) [Falcon-Perez 1999]; G1306E (mutants exhibit a Cd2+ hypersensitive phenotype, abolished transport activity for glutathione S-conjugated leukotriene C4) [Falcon-Perez 1999]; G1311R (mutants exhibit a Cd2+ hypersensitive phenotype, abolished transport activity for glutathione S-conjugated leukotriene C4) [Falcon-Perez 1999]; G1413D (mutants exhibit a Cd2+ hypersensitive phenotype) [Falcon-Perez 1999]; G663V (mutants exhibit a Cd2+ hypersensitive phenotype, abolished transport activity for glutathione S-conjugated leukotriene C4) [Falcon-Perez 1999]; G756D (mutants exhibit a Cd2+ hypersensitive phenotype, abolished transport activity for glutathione S-conjugated leukotriene C4) [Falcon-Perez 1999]; G835R (mutants more sensitive to Cd2+ than wild type strain, partially reduced transport activity for glutathione S-conjugated leukotriene C4) [Falcon-Perez 1999]; I711S (mutants exhibit a Cd2+ hypersensitive phenotype) [Falcon-Perez 1999]; I840P (mutants more sensitive to Cd2+ than wild type strain, partially reduced transport activity for glutathione S-conjugated leukotriene C4) [Falcon-Perez 1999]; L817S (mutants more sensitive to Cd2+ than wild type strain) [Falcon-Perez 1999]; L825T (mutants more sensitive to Cd2+ than wild type strain) [Falcon-Perez 1999]; L826S (mutants more sensitive to Cd2+ than wild type strain, partially reduced transport activity for glutathione S-conjugated leukotriene C4) [Falcon-Perez 1999]; deletion of L712 and F713, mutants exhibit a Cd2+ hypersensitive phenotype [Falcon-Perez 1999]; N1366K (mutants exhibit a Cd2+ hypersensitive phenotype, partially reduced transport activity for glutathione S-conjugated leukotriene C4) [Falcon-Perez 1999]; Q1148P (mutants more sensitive to Cd2+ than wild type strain) [Falcon-Perez 1999]; R1143C (mutants more sensitive to Cd2+ than wild type strain, partially reduced transport activity for glutathione S-conjugated leukotriene C4) [Falcon-Perez 1999]
Variants in Saccharomyces cerevisiae: Y855L (mutants more sensitive to Cd2+ than wild type strain, higher activity for glutathione S-conjugated leukotriene C4) [Falcon-Perez 1999]; G756D (substitution mutation, unable to complement the cadmium hypersensitivity of the introduced strain) [Rebbeor 1998]; G756S (substitution mutation, unable to complement the cadmium hypersensitivity of the introduced strain) [Rebbeor 1998]; K669M (substitution mutation, unable to complement the cadmium hypersensitivity of the introduced strain) [Rebbeor 1998]; deletion of F713, mutant protein not localized to the vacuole, no cadmium resistance [Rebbeor 1998]; deletion of the ycf1 [Wemmie 1994]; D777N (strong defect in affinity for ATP and in transport velocity) [Falcon-Perez 2001]; D777N/A1003V (intragenic suppressor of mutation D777N) [Falcon-Perez 2001]; D777N/A1021T (intragenic suppressor of mutation D777N, functionally important residue) [Falcon-Perez 2001]; D777N/A1021V (intragenic suppressor of mutation D777N, functionally important residue) [Falcon-Perez 2001]; D777N/F565L (intragenic suppressor of mutation D777N, involved in determination of substrate specificity) [Falcon-Perez 2001]; D777N/G1207D (intragenic suppressor of mutation D777N, functionally important residue) [Falcon-Perez 2001]; D777N/G1207S (intragenic suppressor of mutation D777N, functionally important residue) [Falcon-Perez 2001]; D777N/N1027D (intragenic suppressor of mutation D777N) [Falcon-Perez 2001]; D777N/Q1107R (intragenic suppressor of mutation D777N, involved in determination of substrate specificity) [Falcon-Perez 2001]; D777N/R1415G (intragenic suppressor of mutation D777N, functionally important residue) [Falcon-Perez 2001]; D777N/S1212L (intragenic suppressor of mutation D777N, functionally important residue) [Falcon-Perez 2001]; D777N/S674L (intragenic suppressor of mutation D777N) [Falcon-Perez 2001]; D777N/V543I (intragenic suppressor of mutation D777N, involved in determination of substrate specificity) [Falcon-Perez 2001]; D777N/W1225C (intragenic suppressor of mutation D777N, involved in determination of substrate specificity) [Falcon-Perez 2001]; S908A (replacement of Ser908 by alanine) [Eraso 2004]; S908D (replacement of Ser908 by aspartate) [Eraso 2004]; S908E (replacement of Ser908 by glutamate) [Eraso 2004]; S908T (replacement of Ser908 by threonine) [Eraso 2004]; deletion of the two kinase genes CKA1 and HAL5 increases Ycf1p function [Paumi 2008]; S251A (the site-directed mutation inhibits phosphorylation, the mutant exhibits increased resistance to cadmium in vivo and increased Ycf1p-dependent transport of [3H]estradiol-beta-17-glucuronide in vitro as compared with wild-type Ycf1p) [Paumi 2008]
Variants in Saccharomyces cerevisiae: S251E (the site-directed mutation mimics phosphorylation, activity is restored to the wild-type level for mutant Ycf1-S251E) [Paumi 2008]; S908A/T911A (the mutant shows a 50% diminished expression of Ycf1p compared to the wild-type enzyme) [Paumi 2008]; construction of the BY4741 haploid strain and null mutants. Fusion of the metal-responding degradation signal encompassing amino acids 250-350 to a stable protein demonstrates that it functions autonomously in a metal-responsive manner. Pca1 is not stabilized in a strain defective in endocytosis. Mutation of all seven cysteine residues to alanine alters the regulation of the enzyme expression, overview [Adle 2008]; increased accumulation of GSH in the ycf1 deletion strain during respiratory metabolism [Mielniczki-Pereira 2008]; K669M (enzyme Ycf1p containing a mutation of the conserved Lys669 to Met in the Walker A box of the first nucleotide-binding domain (Ycf1pK669M) is unable to complement the fusion defect of DELTAycf1 vacuoles) [Sasser 2013]
Subunits in Saccharomyces cerevisiae: Pca1 possesses a metal-responding degradation signal encompassing amino acids 250-350, which functions autonomously in a metal-responsive manner, being part of the cytosolic cysteine-rich N-terminal extension of nearly 400 residues [Adle 2008]
Molecular weight in Saccharomyces cerevisiae: 1515 amino acids [Li 1996, Ren 2000, Wemmie 1994, Szczypka 1994]; 120000 Da (when expressed in Sf 21 insect cells) [Ren 2000]; 170000 Da (when expressed in Sf 21 insect cells) [Ren 2000]; 120000 Da (SDS-PAGE) [Rebbeor 1998]; 140000 Da (SDS-PAGE) [Rebbeor 1998]; 170000 Da (SDS-PAGE) [Rebbeor 1998]; 160000-170000 Da (SDS-PAGE) [Szczypka 1994]; 171000 Da (nucleotide sequence) [Szczypka 1994]
pH optimum in Saccharomyces cerevisiae: 7 (assay at) [Petrovic 2000]
Temperature optimum in Saccharomyces cerevisiae: 25 °C (assay at) [Li 1996]; 37 °C (assay at) [Ren 2000]; 30 °C (assay at) [Petrovic 2000]
Stability in Saccharomyces cerevisiae: Pca1 is a short-lived proteinwith t1?2 below 5 min and is subject to ubiquitination when cells are growing in media lacking cadmium [Adle 2008]
Storage in Saccharomyces cerevisiae: -85°C, vacuolar membrane preparations [Li 1996]
Cloning in Saccharomyces cerevisiae: expressed in Sf21 insect cells [Ren 2000]; the pYES2 plasmid is used for overexpression of EGFP-N2, YCF1, or YCF-EGFP-N2 in different Saccharomyces cerevisiae strains [Preveral 2006]; construction of an integrated membrane yeast two-hybrid, iMYTH, screen and identification of two kinase genes, CKA1 and HAL5, deletion of which increases Ycf1p function [Paumi 2008]; Pca1 expression analysis [Adle 2008]; gene YCF1, semiquantitative expression analysis in absence and presence of Cd2+, overview [Mielniczki-Pereira 2008]
Application in Saccharomyces cerevisiae: environmental protection (overexpression of this fungal transporter in plants can be useful for phytoremediation of lead and cadmium polluted soils) [Preveral 2006]
Names used in Saccharomyces cerevisiae: Ycf1p [Li 1996, Ren 2000, Petrovic 2000, Jungwirth 2000, Paumi 2008, Mielniczki-Pereira 2008, Sasser 2013]; Ycf1 [Falcon-Perez 2001, Eraso 2004, Preveral 2006]; yeast cadmium factor 1 [Eraso 2004]; cadmium-transporting ATPase [Preveral 2006, Nagy 2006]; Yor1p [Nagy 2006]; the enzyme belongs to the ABCC subfamily of ABC transporters [Paumi 2008]; cadmium-transporting P1B-type ATPase [Adle 2008]; PCA1 [Adle 2008, Adle 2009]

Protein in Arabidopsis thaliana: studied in [Koh 2006]; ABC1K8 (Q0WLU3) (ecotype Col-0) [Jasinski 2008]
Natural substrates and products in Arabidopsis thaliana: ATP + H2O + Cd2+/in -> ADP + phosphate + Cd2+/out (chloroplast envelope membrane protein OSA1, a member of the Abc1-like family, acts as a factor in cadmium and oxidative stress response, playing a role in the balance of oxidative stress) [Jasinski 2008]; in the absence of Cd21, an increase in the expression of AtOSA1 is correlated with plant aging. The transcript level of AtOSA1, which is age dependent, is also down-regulated in the night, circadian rhythm dependencies, and senescent leaves [Jasinski 2008]
Substrates and products in Arabidopsis thaliana: ATP + H2O + Cd2+/in -> ADP + phosphate + Cd2+/out [Jasinski 2008]
Cofactors in Arabidopsis thaliana: ATP [Jasinski 2008]
Localisation in Arabidopsis thaliana: chloroplast (envelope membrane) [Jasinski 2008]; membrane [Jasinski 2008]
Source tissue in Arabidopsis thaliana: flower [Jasinski 2008]; leaf (high expression level) [Jasinski 2008]; poor expression in roots [Jasinski 2008]; stem (low expression level) [Jasinski 2008]
Post-translational modification in Arabidopsis thaliana: phosphoprotein [Jasinski 2008]
Variants in Arabidopsis thaliana: despite sharing homology to the mitochondrial ABC1 of Saccharomyces cerevisiae, Arabidopsius thaliana OSA1 is not able to complement yeast strains deleted in the endogenous ABC1 gene. The atosa1-1 and atosa1-2 T-DNA insertion mutants are more affected than wild-type plants by Cd2+ and reveal an increased sensitivity toward oxidative stress caused by hydrogen peroxide and highlight. The mutants exhibit higher superoxide dismutase activities and differences in the expression of genes involved in the antioxidant pathway, phernotype, overview [Jasinski 2008]
Subunits in Arabidopsis thaliana: x * 70000 [Jasinski 2008]
Molecular weight in Arabidopsis thaliana: 70000 Da (x * 70000) [Jasinski 2008]
Cloning in Arabidopsis thaliana: OSA1 expression analysis, and phylogenetic analysis, overview. No complementation of Saccharomyces cerevisiae mutant strain W303-1A abc1THIS3 by the wild-type enzyme [Jasinski 2008]
Application in Arabidopsis thaliana: agriculture (improvement of heavy metal, salt or xenobiotic chemical tolerance in plants) [Koh 2006]
Names used in Arabidopsis thaliana: Ycf1 [Koh 2006]; yeast cadmium factor 1 [Koh 2006]; the enzyme is a member of the Abc1-like family [Jasinski 2008]; OSA1 [Jasinski 2008]; oxidative stress-related Abc1-like protein [Jasinski 2008]

Protein in Cupriavidus metallidurans: czcP (Q1LAJ7) (formerly named Alcaligenes eutrophus and Ralstonia metallidurans) [Smith 2017]
Natural substrates and products in Cupriavidus metallidurans: ATP + H2O + Cd2+[side 1] -> ADP + phosphate + Cd2+[side 2] (highest activity) [Smith 2017]; ATP + H2O + Co2+[side 1] -> ADP + phosphate + Co2+[side 2] [Smith 2017]; ATP + H2O + Zn2+[side 1] -> ADP + phosphate + Zn2+[side 2] (lowest activity) [Smith 2017]
Specific activity in Cupriavidus metallidurans: 0.04 µmol/min/mg (with Cd2+ as transport ion, at pH 7.5 and 30°C) [Smith 2017]; 0.06 µmol/min/mg (with Co2+ as transport ion, at pH 7.5 and 30°C) [Smith 2017]; 0.2 µmol/min/mg (with Cd2+ as transport ion, at pH 7.5 and 30°C) [Smith 2017]
Variants in Cupriavidus metallidurans: C476A (the mutant enzyme binds 0.61 mol equiv of Co2+. The mutant enzyme shows about 4%, about 24%, and about 30% of Cd2+-, Co2+-, and Zn2+-stimulated ATP hydrolysis activity, respectively, compared to the wild type enzyme) [Smith 2017]; H807A (the mutant enzyme retains the ability to bind about 1 mol equiv of all metal ions (Co2+, Zn2+, and Cd2+). The mutation results in a strong decrease in Co2+- (about 17% of wild type) and Zn2+-stimulated (about 16% of wild type) ATP hydrolysis) [Smith 2017]; M254A (the mutant enzyme binds 0.34 mol and 0.26 mol equiv of Cd2+ and Co2+, respectively. The mutation dramatically reduces Cd2+- and Co2+-stimulated ATPase activity (about 8% and about 32% of wild type activity, respectively), whereas Zn2+-stimulated ATPase activity remains virtually unchanged) [Smith 2017]; S474A (the mutant enzyme binds 0.45 mol equiv of Co2+. The mutation modestly decreases Co2+-stimulated ATP hydrolysis (about 66% of wild type activity) whereas Cd2+- and Zn2+-stimulated ATP hydrolysis remain virtually unchanged) [Smith 2017]; S474A/C476A (the mutant enzyme shows about 2%, about 16%, and about 20% of Cd2+-, Co2+-, and Zn2+-stimulated ATP hydrolysis activity, respectively, compared to the wild type enzyme) [Smith 2017]
Cloning in Cupriavidus metallidurans: expressed in Escherichia coli BL21(DE3) cells [Smith 2017]
Purification in Cupriavidus metallidurans: Ni-charged HiTrap column chromatography and Ni-NTA column chromatography [Smith 2017]
Names used in Cupriavidus metallidurans: CzcP [Smith 2017]

Protein in Schizosaccharomyces pombe: studied in [Ortiz 1992]; wild-type strain YF01 [Sooksa-nguan 2009]
Natural substrates and products in Schizosaccharomyces pombe: Cd/cytoplasm + ATP + H2O -> Cd/vacuole + ADP + phosphate [Ortiz 1992]; ATP + H2O + Cd2+/in -> ADP + phosphate + Cd2+/in (ABC transporter, HMT-1, confers tolerance to cadmium. HMT-1 is not essential for vacuolar phytochelatin sequestration. HMT-1 either does not transport Cd-PC complexes or is not the principal Cd-PC/apoPC transporter) [Sooksa-nguan 2009]
Substrates and products in Schizosaccharomyces pombe: ATP + H2O + Cd2+/in -> ADP + phosphate + Cd2+/out [Sooksa-nguan 2009]
Cofactors in Schizosaccharomyces pombe: ATP [Sooksa-nguan 2009]
Localisation in Schizosaccharomyces pombe: tonoplast [Ortiz 1992]; vacuolar membrane [Sooksa-nguan 2009]
Variants in Schizosaccharomyces pombe: SpHMT-1-deficient cells are hypersensitive to Cd2+, but not to Hg2+ or As3+, heterologously expressed Drosophila melanogaster HMT-1 suppresses the Cd2+ hypersensitivity of Schizosaccharomyces pombe hmt-1 mutants and localizes to the vacuolar membrane but does not transport Cd-PCc, overview [Sooksa-nguan 2009]
Molecular weight in Schizosaccharomyces pombe: 185000-200000 Da (SDS-PAGE) [Ortiz 1992]
Cloning in Schizosaccharomyces pombe: phylogenetic analysis [Sooksa-nguan 2009]
Names used in Schizosaccharomyces pombe: heavy metal tolerance factor 1 [Sooksa-nguan 2009]; HMT-1 [Sooksa-nguan 2009]

References:
[Li 1996] Li, Z.S.; Szczypka, M.; Lu, Y.P.; Thiele ,D.J.; Rea, P.A. The yeast cadmium factor protein (YCF1) is a vacuolar glutathione S-conjugate pump (1996), J. Biol. Chem., 217, 6509-6517.
[Ren 2000] Ren, X.Q.; Furukawa, T.; Chen, Z.S.; Okumura, H.; Aoki, S.; Sumizawa, T.; Tani, A.; Komatsu, M.; Mei, X.D.; Akiyama S. Functional comparison between YCF1 and MRP1 expresses in Sf21 insect cells (2000), Biochem. Biophys. Res. Commun., 270, 608-615.
[Petrovic 2000] Petrovic, S.; Pascolo, L.; Gallo, R.; Cupelli, F.; Ostrow, J.D.; Goffeau, A.; Tiribelli, C.; Bruschi, C.V. The products of YCF1 and YLL015w (BPT1) cooperate for the ATP-dependent vacuolar transport of unconjugated bilirubin in Saccharomyces cerevisiae (2000), Yeast, 16, 561-571.
[Jungwirth 2000] Jungwirth, H.; Wendler, F.; Platzer, B.; Bergler, H.; Högenauer, G. Diazaborine resistance in yeast involves the efflux pumps Ycf1p and Flr1p and is enhanced by a gain-of-function allele of gene YAP1 (2000), Eur. J. Biochem., 267, 4809-4826.
[Falcon-Perez 1999] Falcon-Perez, J.M.; Mazon, M.J.; Molano, J.; Eraso, P. Functional domain analysis of the yeast ABC transporter Ycf1p by site-directed mutagenesis (1999), J. Biol. Chem., 274, 23584-23590.
[Rebbeor 1998] Rebbeor, J.F.; Connolly, G.C.; Dumont, M.E.; Ballatori, N. ATP-dependent transport of reduced glutathione on YCF1, the yeast orthologue of mammalian multidrug resistance associated proteins (1998), J. Biol. Chem., 273, 33449-33454.
[Wemmie 1997] Wemmie, J.A.; Moye-Rowley, W.S. Mutational analysis of the Saccharomyces cerevisiae ATP-binding cassette transporter protein Ycf1p (1997), Mol. Microbiol., 25, 683-694.
[Wemmie 1994] Wemmie, J.A.; Szczypka, M.S.; Thiele, D.J.; Moye-Rowley, W.S. Cadmium tolerance mediated by the yeast AP-1 protein requires the presence of an ATP-binding cassette transporter-encoding gene, YCF1 (1994), J. Biol. Chem., 269, 32592-32597.
[Szczypka 1994] Szczypka, M.S.; Wemmie, J.A.; Moye-Rowley, W.S.; Thiele, D.J. A yeast metal resistance protein similar to human cystic fibrosis transmembrane conductance regulator (CFTR) and multidrug resistance-associated protein (1994), J. Biol. Chem., 269, 22853-22857.
[Ortiz 1992] Ortiz, D.F.; Kreppel, L.; Speiser, D.M.; Scheel, G.; McDonald, G.; Ow, D.W. Heavy metal tolerance in the fission yeast requires an ATP-binding cassette-type vacuolar membrane transporter (1992), EMBO J., 11, 3491-3499.
[Falcon-Perez 2001] Falcon-Perez, J.M.; Martinez-Burgos, M.; Molano, J.; Mazon, M.J.; Eraso, P. Domain interactions in the yeast ATP binding cassette transporter Ycf1p: intragenic suppressor analysis of mutations in the nucleotide binding domains (2001), J. Bacteriol., 183, 4761-4770.
[Eraso 2004] Eraso, P.; Martinez-Burgos, M.; Falcon-Perez, J.M.; Portillo, F.; Mazon, M.J. Ycf1-dependent cadmium detoxification by yeast requires phosphorylation of residues Ser908 and Thr911 (2004), FEBS Lett., 577, 322-326.
[Koh 2006] Koh, E.; Song, W.; Lee, Y.; Kim, K.H.; Kim, K.; Chung, N.; Lee, K.; Hong, S.; Lee, H. Expression of yeast cadmium factor 1 (YCF1) confers salt tolerance to Arabidopsis thaliana (2006), Plant Sci., 170, 534-541.
[Preveral 2006] Preveral, S.; Ansoborlo, E.; Mari, S.; Vavasseur, A.; Forestier, C. Metal(loid)s and radionuclides cytotoxicity in Saccharomyces cerevisiae. Role of YCF1, glutathione and effect of buthionine sulfoximine (2006), Biochimie, 88, 1651-1663.
[Nagy 2006] Nagy, Z.; Montigny, C.; Leverrier, P.; Yeh, S.; Goffeau, A.; Garrigos, M.; Falson, P. Role of the yeast ABC transporter Yor1p in cadmium detoxification (2006), Biochimie, 88, 1665-1671.
[Paumi 2008] Paumi, C.M.; Chuk, M.; Chevelev, I.; Stagljar, I.; Michaelis, S. Negative regulation of the yeast ABC transporter Ycf1p by phosphorylation within its N-terminal extension (2008), J. Biol. Chem., 283, 27079-27088.
[Adle 2008] Adle, D.J.; Lee, J. Expressional control of a cadmium-transporting P1B-type ATPase by a metal sensing degradation signal (2008), J. Biol. Chem., 283, 31460-31468.
[Sooksa-nguan 2009] Sooksa-nguan, T.; Yakubov, B.; Kozlovskyy, V.I.; Barkume, C.M.; Howe, K.J.; Thannhauser, T.W.; Rutzke, M.A.; Hart, J.J.; Kochian, L.V.; Rea, P.A.; Vatamaniuk, O.K. Drosophila ABC transporter, DmHMT-1, confers tolerance to cadmium. DmHMT-1 and its yeast homolog, SpHMT-1, are not essential for vacuolar phytochelatin sequestration (2009), J. Biol. Chem., 284, 354-362.
[Jasinski 2008] Jasinski, M.; Sudre, D.; Schansker, G.; Schellenberg, M.; Constant, S.; Martinoia, E.; Bovet, L. AtOSA1, a member of the Abc1-like family, as a new factor in cadmium and oxidative stress response (2008), Plant Physiol., 147, 719-731.
[Mielniczki-Pereira 2008] Mielniczki-Pereira, A.A.; Schuch, A.Z.; Bonatto, D.; Cavalcante, C.F.; Vaitsman, D.S.; Riger, C.J.; Eleutherio, E.C.; Henriques, J.A. The role of the yeast ATP-binding cassette Ycf1p in glutathione and cadmium ion homeostasis during respiratory metabolism (2008), Toxicol. Lett., 180, 21-27.
[Adle 2009] Adle, D.J.; Wei, W.; Smith, N.; Bies, J.J.; Lee, J. Cadmium-mediated rescue from ER-associated degradation induces expression of its exporter (2009), Proc. Natl. Acad. Sci. USA, 106, 10189-10194.
[Sasser 2013] Sasser, T.L.; Lawrence, G.; Karunakaran, S.; Brown, C.; Fratti, R.A. The yeast ATP-binding cassette (ABC) transporter Ycf1p enhances the recruitment of the soluble SNARE Vam7p to vacuoles for efficient membrane fusion (2013), J. Biol. Chem., 288, 18300-18310.
[Smith 2017] Smith, A.T.; Ross, M.O.; Hoffman, B.M.; Rosenzweig, A.C. Metal selectivity of a Cd-, Co-, and Zn-transporting P1B-type ATPase (2017), Biochemistry, 56, 85-95 .